mir-273 (WB:WBGene00003366)
Organism: Caenorhabditis elegans
Type: Gene Ontology causal activity model

Annotated activities:
- mir-273 has mRNA 3'-UTR binding [PMID 15306811]
- mir-273 has mRNA regulatory element binding translation repressor activity [PMID 15306811]
- mir-273 acts in neuroblast fate determination [PMID 14685240]
- mir-273 acts in asymmetric protein localization involved in cell fate determination [PMID 15306811]
- mir-273 acts in miRNA-mediated post-transcriptional gene silencing [PMID 15306811]